Pathway figure: High glucose modulates O-GlcNAc modification of metabolic regulatory factors both in and out DFUs
Paper: O-linked β-N-acetylglucosamine modification in diabetic foot ulcer pathogenesis. Bingxue Qi, et al. Burns Trauma. 2025;13(NA). PMC12459248, F5
Automatic matches of the figure's words to Homo sapiens gene names (unchecked): OGT, OPA1, SIRT1, PINK1, IRS1

Caption: High glucose modulates O-GlcNAc modification of metabolic regulatory factors both in and out DFUs. (a) Hyperglycemia induces the formation of AGEs in the blood, which directly leads to excessive ROS production. The activation of the HBP can also induce ROS production and oxidative stress; conversely, ROS can activate the HBP. Additionally, hyperglycemia inhibits Nrf2 activation, resulting in oxidative stress in macrophages. Activation of SIRT1 protects vascular endothelial cells from oxidative stress damage via the AKT-Nrf2 pathway, thereby improving wound angiogenesis and accelerating wound healing. (b) O-GlcNAc modification affects mitochondrial dynamics, including fusion and fission processes. Drp1 is O-GlcNAcylated at specific sites, promoting its translocation to mitochondria and driving mitochondrial division. Additionally, high-glucose conditions can increase O-GlcNAc modification of OPA1, leading to reduced mitochondrial fusion. O-GlcNAc modification regulates mitochondrial energy metabolism by modulating the TCA cycle，the ETC, and oxidative phosphorylation. Long-term high glucose leads to O-GlcNAc over-modification, which leads to decreased ATP synthesis, increased oxidative stress, and insufficient cellular energy by affecting the TCA cycle, ETC, and oxidative phosphorylation. O-GlcNAc modification can regulate mitophagy through a PINK1-dependent pathway. Increased O-GlcNAc modification can impair mitophagy, leading to the accumulation of damaged mitochondria and exacerbating cellular stress. In addition, O-GlcNAc modification can indirectly promote DFUs progression by inducing IR. Increased O-GlcNAc modification level is associated with IR in multiple tissues, such as adipose tissue and skeletal muscle. (c) When the duration of insulin stimulation is too long, OGT will transfer from the nucleus of adipocytes to the cytoplasm and bind to PIP3 to localize to the cell membrane. Activation of multiple key factors, thereby altering the insulin signaling pathway. The activation of AKT leads to the block of GLUT4 translocation and the decrease of glucose uptake in adipocytes, which in turn leads to insulin resistance. OGT reduces IRS-1 activity by inhibiting its phosphorylation, leading to IR. In addition, the increase of O-GlcNAc modification under a high glucose environment can increase the protein content and transcriptional activity of ChREBP, promote lipid synthesis, and eventually lead to IR. (d) In skeletal muscle, the up-regulation of O-GlcNAc modification activates AKT through the insulin signal transduction pathway, leading to IR by promoting gluconeogenesis, glycogenolysis, and inhibiting glucose uptake. OGT knockdown increases IL-15 production in skeletal muscle, thereby improving insulin sensitivity. AGE advanced glycation end product, ROS reactive oxygen species, HBP hexosamine biosynthetic pathway, SIRT1 sirtuin 1, AKT protein kinase B, Nrf2 nuclear factor erythroid 2-related factor 2, VEGF enhance vascular endothelial growth factor, Drp1 dynamin-related protein 1, OPA1 optic atrophy 1, TCA tricarboxylic acid cycle, ETC electron transport chain, ATP adenosine triphosphate, PINK1 PTEN-induced kinase 1, PIP3 phosphatidylinositol-3,4,5-trisphosphate, GLUT4 Glucose transporter 4, IRS-1 lnsulin receptor substrate-1, ChREBP, Carbohydrate response element binding protein, OGT O-GlcNAc transferase, IL-15 interleukin-15
